Pathway figure: Inducible nitric oxide synthase regulates macrophage polarization via the MAPK signals in concanavalin A‐induced hepatitis
Paper: Inducible nitric oxide synthase regulates macrophage polarization via the MAPK signals in concanavalin A‐induced hepatitis. Xiaoying Yao, et al. Immun Inflamm Dis. 2022 Jul;10(7):e643. PMC9168548, F5

Caption: The regulatory mechanism of iNOS on the activation of MAPK pathway. This schematic shows that the deficiency of iNOS decreased the phosphorylation of p38, ERK1/2, and JNK, and further inhibited the activation of the MAPK signaling pathway. iNOS, inducible nitric oxide synthase‐deficient; JNK, c‐Jun N‐terminal kinase; MAPK, mitogen‐activated protein kinase; SEM, standard error of the mean; WT, wild‐type.
